Fructose and Mannose in Inborn Errors of Metabolism and Cancer
Fructose and Mannose in Inborn Errors of Metabolism and Cancer. Elizabeth L. Lieu, et al. Metabolites. 2021 Aug;11(8):479. PMC8397987, F3

Fructose metabolism in cancer. Cancer cells reprogram their metabolism to support the greater energy demand for cell growth and proliferation. Often, fructose can be used as an alternative fuel source in low glucose conditions. The ability of fructose to be metabolized through various pathways (i.e., glycolysis, gluconeogenesis, glycosylation, nucleic acid synthesis, lipogenesis) paves the way for a number of metabolic alterations to occur in cancer, which are shown in the diagram above. The upregulation of cell membrane transporters, such as GLUT, induce increased fructose metabolism. Furthermore, the altered expression of enzymes, such as KHK, FBP1, and ALDOB, contribute to substantial clinical presentation of tumor progression in cancers, such as breast, prostate, gastric, ccRCC, and CRC. Enzymes are shown in bold red, metabolites are black, pathway outcomes are italicized navy. Cancer types are shown in light green text boxes. Red and blue arrows are indicative of expression or activity being upregulated or downregulated, respectively. Proteins: GLUT, Glucose transporter; FBP1, Fructose-1,6-bisphosphatase 1; PFK, Phosphofructokinase; TPI, Triose-phosphate isomerase; KHK, Ketohexokinase; ALDOB, Aldolase B; MPI: Mannose phosphate isomerase; Metabolites: αKG, Alpha-ketoglutarate; GA, Glyceraldehyde; DHAP, Dihydroxyacetone phosphate; Ribose-5P, Ribose-5-phosphate; Glucose-6P, Glucose-6-phosphate; UDP, Uridine diphosphate; Fructose-1P, Fructose-1-phosphate; Fructose-6P, Fructose-6-phosphate; Fructose-1,6-BP, Fructose-1,6-bisphosphate; Mannose-6P, Mannose-6-phosphate; GDP, Guanosine diphosphate; G3P, Glyceraldehyde-3-phosphate; Pathways: TCA, Tricarboxylic acid. Disease: CRC, Colorectal cancer; HCC, Hepatocellular carcinoma; ccRCC, Clear cell renal cell carcinoma; AML, Acute myeloid leukemia.

Automatic matches of the figure's words to Homo sapiens gene names (unchecked): FBP1, MPI, KHK, ALDOB, NDUFA13
